The LncRNA-encoded Pentameric Peptide Channel (LPPC) Family (TC 1.A.123)

Transporter Classification Database family. Class 1: Channels/Pores; subclass 1.A: α-Type Channels.

The LncRNA-encoded Pentameric Peptide Channel (LPPC) Family

Glioma exhibit abnormalities in the behavior of water and ion channels which regulate tumor proliferation, migration, apoptosis, and differentiation. Some long noncoding RNAs (lncRNAs) containing small open reading frames can encode small peptides that form oligomeric channels for water and/or ion permeation. Cao et al. 2021 used bioinformatics methods to identify and evaluate lncRNAs, which encode small transmembrane peptides in gliomas. They constructed a predictive model and predicted the oligomeric channel activity of peptides by identifying the lncRNA ORFs. They found that one key human hub lncRNA, namely, DLEU1, which contains two small ORFs (ORF1 and ORF8), encodes small peptides that form pentameric channels. ORF1, of 34 aas, has the sequence:

MRRIIVVHASPFASSVAVLLLLARACSAFAKPRR

with one central TMS. The mechanics of water and ion (Na+ and Cl-) transport through this pentameric channel were simulated (Cao et al. 2021). The potential mean force of the H2O molecules along the two ORF-encoded peptide channels indicated that the energy barrier was different between ORF1 and ORF8. The ORF1-encoded peptide pentamer acted as a self-assembled water channel but not as an ion channel, and the ORF8 peptide permeated neither ions nor water. This work describes new methods and theoretical support for further elucidation of the function of lncRNA-encoded small peptides and their role in cancer.